A logical model


Species
- outstretched: symbol OS; levels 0-1; fixed. Outstretched (OS) is a secreted glycoprotein of 47 kDa, released by heparin (Harrison et al, 1998). Besides OS, two additional ligands (UPD2 and UPD3) have been identified (Castelli-Gair Hombrıa and Brown, 2002). The Drosophila JAK/STAT pathway activity is mediated exclusively by the ligands OS, UPD2 and UPD3 (Harrison et al, 1998; Zeidler et al, 1999b; Agaisse et al, 2003). os and upd2 have overlapping segmental expression patterns during mesoderm development. OS and UPD2 function in a redundant manner (Hombria et al, 2005).
- Unpaired: symbol Upd2; levels 0-1; fixed. Unpaired 2 (UPD2) is a second pathway activator that functions redundantly to OS (Castelli-Gair Hombria et al, 2005; Gilbert et al, 2005).
- Unpaired: symbol Upd3; levels 0-1; fixed. Unpaired 3 (UPD 3) is expressed in the developing gonads (Castelli-Gair Hombría et al, 2005), the larval lymph gland, and in circulating haemocytes following septic injury (Agaisse et al, 2003). UPD3 is the third JAK/STAT pathway activator.
- Domeless or Master of Marelle: symbol Dome; levels 0-1. Domeless (or Master Of Marelle) encodes the transmembrane receptor of the JAK/STAT pathway (Brown et al, 2001; Chen et al, 2002). Physical interactions between DOME and OS, as well as the ability of DOME to activate HOP have been demonstrated (Chen et al, 2002).
- eye transformer: symbol ET; levels 0-1; fixed. Eye Transformer (ET) is a negative regulator of the JAK/STAT pathway in Drosophila. It functions as a regulator of STAT92E phosphorylation upstream of the receptor dome. It has putative cytokine binding motifs and could function as a receptor that captures OS, UPD2 and UPD3 ligand from DOME. It presumably inhibits DOME activation by forming a non-signalling heterodimer with dome, or by inhibiting DOME homodimer/HOP signalosome. Et is involved in STAT92E phosphorylation and co-precipitates with DOME and HOP (Kallio et al, 2010).
- Hepatocyte growth factor regulated tyrosine kinase substrate: symbol Hrs; levels 0-1; fixed. HRS (Hepatocyte growth factor regulated tyrosine kinase substrate) protein associates with the protein STAM to increase JAK/STAT pathway signalling (Mesilaty- Gross et al, 1999; Bromberg and Darnell, 2000; Lohi and Lehto, 2001; Mizuno et al, 2003).
- Signal transducing adaptor molecule: symbol Stam; levels 0-1; fixed. Signal transducing adaptor molecule (STAM) associates with Hrs (Hepatocyte growth factor regulated tyrosine kinase substrate) protein. The resulting complex increases JAK/STAT signalling (Mesilaty- Gross et al, 1999; Bromberg and Darnell, 2000; Lohi and Lehto, 2001; Mizuno et al, 2003).
- socs36E: symbol Socs36E; levels 0-1. SOCS (Suppressors of cytokine signalling) proteins act as negative regulators of the JAK/STAT pathway. Three socs genes have been identified in the Drosophila genome (socs36e, socs44a and socs16d). Suppressor of cytokine signaling at 36E (SOCS36E) was shown to suppress the activity of both HOP and STAT92E. socs36E gene is itself activated by STAT92E, thus forming a negative feedback loop down-regulating the pathway activity (Callus and Mathey-Prevot, 2002; Karsten et al, 2002; Rawlings et al, 2004; Baeg et al, 2005).
- JAK (Hopscotch): symbol Hop; levels 0-2. The gene hopscotch (hop) encodes a receptor-associated to JAK (Binari and Perrimon, 1994). Upon ligand binding, DOME activates HOP, which in turn, phosphorylates STAT92E dimers (Stancato et al, 1996). HOP can phosphorylate STAT92E at tyrosine residue 711, which is required for STAT92E DNA binding activity (Yan et al, 1996).
- suppressors of cytokine signalling: symbol Socs44A; levels 0-1; fixed. SOCS (Suppressors of Cytokine signalling) factors act as negative regulators of the JAK/STAT pathway. Three SOCSs genes have been identified in the Drosophila genome (socs36e, socs44a and socs16d). Although SOCS44A (Suppressor of cytokine signaling at 44a) does not show JAK/STAT-dependent expression, it can inhibit pathway activity (Rawlings et al, 2004).
- phospho-Tyr phosphatase: symbol Ptp61F; levels 0-1; fixed. Protein tyrosine phosphatase 61F (PTP61F) (homologue of human PTPB1, for phospho-Tyr phosphatase B1) acts as a suppressor of STAT92E-dependent transcription (Baeg et al, 2005; Müller et al, 2005). PTP61F is expressed in a pattern complementary to that of OS. A nuclear spliced form of PTP61F (PTP61FC) can affect pathway activity in vivo downstream of HOP (Muller et al, 2005). PTP61FC probably acts at the level of STAT92E. (Zi et al, 2005).
- D40- and bromo-domain-containing protein: symbol Brwd3; levels 0-1; fixed. D40- and Bromo-domain-containing protein (BRWD3) is a large protein that strongly suppresses the transcription of stat92e (Muller et al, 2005).
- Ken Barbie or BCL6: symbol Ken; levels 0-1; fixed. Ken and Barbie (KEN) (homolog of human BCL6, for B-cell lymphoma 6) belongs to the family of BTB/POZ domain containing transcriptional repressors and functions as a transcriptional repressor in competition with STAT92E. During Drosophila development, KEN is sufficient to down-regulate the expression of a subset of putative JAK/STAT target genes (incomplete overlap between consensus sequences bound by KEN and STAT92E) (Arbouzova et al, 2006).
- Suppressor of variegation or ZIMP: symbol Su_var; levels 0-1; fixed. PIAS proteins (protein inhibitors of activated STAT) represent another well-characterized group of pathway suppressors (like SOCS) that bind to STATs and target them for degradation via sumoylation (Kotaja et al, 2002; Ungureanu et al, 2003; Wormald and Hilton, 2004; Gronholm et al, 2010). A single Drosophila PIAS gene (pias), also called su(var)2-10 (suppressor of variegation 2-10) and zimp, has been identified. Drosophila PIAS is found in the cytoplasm and nucleus (Hari et al, 2001).
- Stat92E: levels 0-2. Signal-transducer and activator of transcription protein at 92E (STAT92E) is the transcriptional effector of the JAK/STAT pathway. Phosphorylated STAT92E homodimers translocate to the nucleus to regulate the expression of specific target genes. STAT92E encodes a 761 amino acid STAT and is the only known STAT protein encoded protein in Drosophila (Hou et al, 1996; Yan et al, 1996).
- Truncated Stat: symbol NStat92E; levels 0-1; fixed. STAT92E (Signal-transducer and activator of transcription protein at 92E) effects can be counteracted by naturally occurring N-terminally truncated STAT92E protein (Yan et al, 1996; Henriksen et al, 2002). When ectopically expressed, NSTAT92E exerts a dominant-negative effect on the expression of the JAK/STAT target genes, such as even-skipped or trachealess (Henriksen et al, 2002; Karsten et al, 2005).
- Targets: levels 0-1. Embryos mutant for HOP, STAT92E, DOME or OS exhibit characteristic segmentation and gastrulation defects. Gap genes, pair-rule genes, and segment polarity genes are targets of JAK/STAT pathway (eve, runt,...) (Binari and Perrimon, 1994; Hou et al, 1997). tinman is also a target gene of JAK/STAT pathway (Liu et al, 2009).

Logical rules
- Domeless or Master of Marelle: level 1 if OS = 0 and Upd2 = 0 and Upd3 = 1 or OS = 0 and Upd2 = 1 or OS = 1; otherwise 0
   inputs: outstretched (activates), Unpaired (Upd2) (activates), Unpaired (Upd3) (activates)
- socs36E: level 1 if Stat92E = 2; otherwise 0
   inputs: Stat92E (activates)
- JAK (Hopscotch): level 1 if Dome = 1 and ET = 0 and Hrs = 0 and Socs36E = 0 or Dome = 1 and ET = 0 and Hrs = 1 and Stam = 0 and Socs36E = 0 or Dome = 1 and ET = 0 and Hrs = 1 and Stam = 1 and Socs36E = 1; level 2 if Dome = 1 and ET = 0 and Hrs = 1 and Stam = 1 and Socs36E = 0; otherwise 0
   inputs: Domeless or Master of Marelle (activates), eye transformer (inhibits), Hepatocyte growth factor regulated tyrosine kinase substrate (activates), Signal transducing adaptor molecule (activates), socs36E (inhibits)
- Stat92E: level 1 if Hop = 1 and Socs44A = 0 and Ptp61F = 0 and Brwd3 = 0 and Ken = 0 and Su_var = 0; level 2 if Hop = 2 and Socs44A = 0 and Ptp61F = 0 and Brwd3 = 0 and Ken = 0 and Su_var = 0; otherwise 0
   inputs: JAK (Hopscotch) (activates), suppressors of cytokine signalling (inhibits), phospho-Tyr phosphatase (inhibits), D40- and bromo-domain-containing protein (inhibits), Ken Barbie or BCL6 (inhibits), Suppressor of variegation or ZIMP (inhibits)
- Targets: level 1 if Stat92E >= 1 and NStat92E = 0; otherwise 0
   inputs: Stat92E (activates), Truncated Stat (inhibits)

This is source.multivalued (SBML model, repository sybila/biodivine-boolean-models).



In Drosophila, three secreted ligands (OS, UPD2 and UPD3) have been identified for the JAK/STAT pathway. Their binding to the receptor dome induces its homo-dimerization, enabling hop to phosphorylate specific tyrosine residues of the receptor. Consequently, STAT92E is also phosphorylated by HOP, leading to his homo-dimerization and nuclear translocation. In the nucleus, STAT92E binds to target DNA sequences and acts as an activator of transcription of several target genes (Hou and Perrimon, 1997). During Drosophila development, the JAK/STAT pathway is involved in embryonic segmentation, eye development, cell growth, haematopoiesis, and sex determination (Luo and Dearolf, 2001; Aaron et al, 2011). JAK/STAT signalling also plays important roles during spermatogenesis (Kiger et al, 2001) and oogenesis (Denef and Schupbach, 2003; Xi et al, 2003, Aaron et al, 2011). To study the dynamic of the pathway, we define a set of initial states representative of in vivo situations during JAK/STAT signalling. More precisely, we define a three initial states corresponding to pathway signalling (binding of OS or UPD2 or UPD3) and two initial states corresponding to pathway signalling in the presence of an inhibitor (SOCS44A or BRWD3) and one initial state corresponding to non signalling conditions (no binding of ligands).